chromium mesoporphyrin
Sus scrofa, Comparative Toxicogenomics Database, MeSH C427471

Chromium mesoporphyrin results in decreased activity of protein:
- HMOX1 (PMID 16751286)

Interactions in context:
- chromium mesoporphyrin inhibits the reaction [[HMOX1 protein results in increased metabolism of Heme] which results in increased abundance of Carbon Monoxide] (PMID 16751286)
- [chromium mesoporphyrin results in decreased activity of HMOX1 protein] which results in decreased susceptibility to heme lysinate (PMID 16751286)
